Drug: Neltenexine (INN)
KEGG drug D07382

Properties
- Formula: C18H20Br2N2O2S
- Exact mass: 485.9612
- Mol weight: 488.24

Efficacy
- Mucolytic

Classification
- Anatomical Therapeutic Chemical (ATC) classification > R RESPIRATORY SYSTEM > R05 COUGH AND COLD PREPARATIONS > R05C EXPECTORANTS, EXCL. COMBINATIONS WITH COUGH SUPPRESSANTS > R05CB Mucolytics > R05CB14 Neltenexine

Comment
- Bromhexine derivative
- ATC code: R05CB14

Cross-references
- CAS: 99453-84-6
- PubChem: 51091718
- LigandBox: D07382
